alginate biosynthesis I (algal)

Organisms with evidence: Pseudomonas aeruginosa, Ectocarpus siliculosus, Laminaria digitata, Azotobacter vinelandii
Source: MetaCyc
The source copy stores no step order; order and directions below are inferred from shared metabolites.

Identifier: PWY-6073
Synonyms: alginic acid biosynthesis(algal); algal algnate biosynthesis
Pathway class: Alginate Biosynthesis
Expected taxonomic range: Phaeophyceae
Key reactions: mannuronosyl transferase

Reaction steps:
1. GDP-α-D-mannose + 2 NAD+ + H2O => 3 H+ + GDP-α-D-mannuronate + 2 NADH (EC 1.1.1.132; GDP-MANNOSE-6-DEHYDROGENASE-RXN)
   enzyme: GDP-mannose 6-dehydrogenase [Pseudomonas aeruginosa], encoded by algD (PA3540)
   enzyme: GDP-mannose 6-dehydrogenase [Ectocarpus siliculosus], encoded by ALGD2 (D7FM80); inhibited by Cu2+, p-chloromercuribenzoate
   enzyme: GDP-mannose dehydrogenase, gene not recorded
2. GDP-α-D-mannuronate => mannuronan + GDP + H+ (EC 2.4.1.33; ALGINATE-SYNTHASE-RXN)
   enzyme: mannuronosyl transferase [Pseudomonas aeruginosa], encoded by alg44 (PA3542) + alg8 (PA3541); activated by cyclic di-3',5'-guanylate
3. mannuronan => alginate (EC 5.1.3.37; RXN-9839)
   enzyme: mannuronan C-5 epimerase [Laminaria digitata], encoded by epi (Q7XAK1)
   enzyme: mannuronan C5 epimerase [Pseudomonas aeruginosa], encoded by algG (PA3545)
   enzyme: mannuronan C5 epimerase [Azotobacter vinelandii], encoded by AlgE4 (Q44493)

Genes (7): algD, ALGD2, alg44, alg8, epi, algG, AlgE4
